Nipsnap1 (MGI:MGI:1278344)
Organism: Mus musculus
Type: Gene Ontology causal activity model

Annotated activities:
- Oprl1 has nociceptin receptor activity; occurs in synaptic membrane (part of spinal cord); part of neuron-neuron synaptic transmission (part of sensory perception of pain; occurs in spinal cord) [PMID 19448152]
- Nipsnap1 has protein binding; input Pnoc; occurs in synaptic membrane (part of spinal cord); part of sensory perception of pain [PMID 22311985]
- Nipsnap1 has protein binding; input Tomm22; occurs in brain [PMID 20497468]
- Nipsnap1 has protein binding; input App; occurs in brain [PMID 20497468]
- Pnoc has receptor ligand activity; directly positively regulates (+) nociceptin receptor activity; occurs in synaptic membrane (part of spinal cord); part of neuron-neuron synaptic transmission (part of sensory perception of pain; occurs in spinal cord) [PMID 19448152, PMID 22311985]
Other statements:
- Nipsnap1 (located in membrane) [PMID 22311985]
- Nipsnap1 (located in mitochondrial inner membrane) [PMID 12865426]
- Nipsnap1 (located in mitochondrion (part of brain)) [PMID 14651853]
- Nipsnap1 (located in mitochondrion (part of brain)) [PMID 22311985]
- Nipsnap1 (located in mitochondrion (part of heart)) [PMID 14651853]
- Nipsnap1 (located in mitochondrion (part of liver)) [PMID 14651853]
- Nipsnap1 (located in mitochondrion (part of metanephros)) [PMID 14651853]
- Nipsnap1 (located in mitochondrion) [PMID 18614015]
- Nipsnap1 (located in mitochondrion) [PMID 20497468]